Organism: Escherichia coli O6:H1 (strain CFT073 / ATCC 700928 / UPEC)

Sub-pathway: L-valine from pyruvate
Step 1 of 4: Acetolactate synthase isozyme 2 small subunit, gene ilvM (c4691), UniProt P0ADG2, EC 2.2.1.6
  2 pyruvate + H(+) = (2S)-2-acetolactate + CO2 [RHEA:25249]
  Cofactors: Mg(2+), thiamine diphosphate
Step 1 of 4: Acetolactate synthase isozyme 1 small subunit, gene ilvN (c4595), UniProt P0ADF9, EC 2.2.1.6
  2 pyruvate + H(+) = (2S)-2-acetolactate + CO2 [RHEA:25249]
Step 2 of 4: Ketol-acid reductoisomerase (NADP(+)), gene ilvC (c4696), UniProt Q8FBR2, EC 1.1.1.86
  (2R)-2,3-dihydroxy-3-methylbutanoate + NADP(+) = (2S)-2-acetolactate + NADPH + H(+) [RHEA:22068]
  (2R,3R)-2,3-dihydroxy-3-methylpentanoate + NADP(+) = (S)-2-ethyl-2-hydroxy-3-oxobutanoate + NADPH + H(+) [RHEA:13493]
  Cofactors: Mg(2+)
  Function: Involved in the biosynthesis of branched-chain amino acids (BCAA). Catalyzes an alkyl-migration followed by a ketol-acid reduction of (S)-2-acetolactate (S2AL) to yield (R)-2,3-dihydroxy-isovalerate. In the isomerase reaction, S2AL is rearranged via a Mg-dependent methyl migration to produce 3-hydroxy-3-methyl-2-ketobutyrate (HMKB). In the reductase reaction, this 2-ketoacid undergoes a metal-dependent reduction by NADPH to yield (R)-2,3-dihydroxy-isovalerate.
  Evidence for the pathway: by sequence model
Step 3 of 4: Dihydroxy-acid dehydratase, gene ilvD (c4693), UniProt Q8FBR5, EC 4.2.1.9
  (2R)-2,3-dihydroxy-3-methylbutanoate => 3-methyl-2-oxobutanoate + H2O [RHEA:24809]
  (2R,3R)-2,3-dihydroxy-3-methylpentanoate => (S)-3-methyl-2-oxopentanoate + H2O [RHEA:27694]
  Cofactors: [2Fe-2S] cluster, Mg(2+)
  Evidence for the pathway: by sequence model
Step 4 of 4: Branched-chain-amino-acid aminotransferase, gene ilvE (c4692), UniProt P0AB81, EC 2.6.1.42
  L-leucine + 2-oxoglutarate = 4-methyl-2-oxopentanoate + L-glutamate [RHEA:18321]
  L-isoleucine + 2-oxoglutarate = (S)-3-methyl-2-oxopentanoate + L-glutamate [RHEA:24801]
  L-valine + 2-oxoglutarate = 3-methyl-2-oxobutanoate + L-glutamate [RHEA:24813]
  Cofactors: pyridoxal 5'-phosphate
  Function: Acts on leucine, isoleucine and valine.

Pathway: L-valine biosynthesis (amino-acid biosynthesis) in Escherichia coli O6:H1 (strain CFT073 / ATCC 700928 / UPEC).
